Model for KSHV v-cyclin-induced dysregulation of Notch signaling during lymphomagenesis
A top-notch viral oncogene. Andrew M Leidal, et al. Cell Cycle. 2015 Apr 1;14(7):944-945. PMC4613661, F1

Model for KSHV v-cyclin-induced dysregulation of Notch signaling during lymphomagenesis. Expression of v-cyclin within T-cells reprograms the functions of its cognate kinase CDK6, an important regulator of lymphocyte development. By hijacking CDK6, v-cyclin alters intracellular signaling and up-regulates expression of Notch 3. Proteolytic cleavage of Notch at the cell surface by gamma-secretase causes accumulation of the Notch intracellular domain (NICD), which translocates to the nucleus and facilitates transcription of HES1, HEY1 and CCND3. The emerging role for Notch pathway dysregulation during KSHV infection suggests that therapeutics targeting this pathway, such as gamma-secretase inhibitors, may be used to combat KSHV-associated lymphomas.

Automatic matches of the figure's words to Homo sapiens gene names (unchecked): NOTCH3, HEY1, HES1, CCND3, CDK6
